MNXR134615: Abietadiene,NADPH:oxygen oxidoreductase (18-hydroxylating)

Reaction: abieta-7,13-diene = abieta-7,13-dien-18-ol
Not balanced or not checked.
Compounds:
- abieta-7,13-diene (MNXM1997; chebi:30232), C20H32, charge 0, SMILES CC(C)C1=CC2=CC[C@H]3C(C)(C)CCC[C@]3(C)[C@H]2CC1
- abieta-7,13-dien-18-ol (MNXM731892; chebi:29510), C20H32O, charge 0, SMILES CC(C)C1=CC2=CC[C@H]3[C@](C)(CO)CCC[C@]3(C)[C@H]2CC1
EC numbers: 1.14.13.108 (Transferred entry: 1.14.14.144)

The same reaction in each source database:
- ModelSEED rxn04224 (Abietadiene,NADPH:oxygen oxidoreductase (18-hydroxylating); R06351; abietadiene hydroxylase; abietadiene,NADPH:oxygen oxidoreductase (18-hydroxylating)): Abietadiene = Abietol
